Organism: Homo sapiens
Source: CORUM
Cell line: HEK-293 cells
Purification: coimmunoprecipitation
Reference: PMID 23027611

Subunits (2):
- HTR6 (5-hydroxytryptamine receptor 6): 5-hydroxytryptamine receptor 6
- RPTOR (regulatory associated protein of MTOR complex 1): Regulatory-associated protein of mTOR

Complex: HTR6-RPTOR complex
5-HT6 receptors activate the mTOR pathway in HEK-293 cells via a mechanism requiring both the canonical phosphatidyl inositol 3-kinase/Akt/Rheb pathway and 5-HT6 receptor/mTOR physical interaction (PMID: 23027611).
Functions: G protein-coupled receptor signaling pathway; serotonin receptor signaling pathway; TOR signaling
